# dre-miR-196b

Organism: Danio rerio
Source: miRTarBase
Content: experimentally tested microRNA to target interactions; genes are those of the organism named

Weak evidence from real-time RT-PCR, PMID 18096665 (1):
- hoxb8a (homeobox B8a)
